Glycolysis in Pyrococcus furiosus (strain ATCC 43587 / DSM 3638 / JCM 8422 / Vc1)

Class: Carbohydrate degradation

Member: ADP-dependent glucose/glucosamine kinase, gene glkA (PF0312), UniProt Q9V2Z6, EC 2.7.1.-, 2.7.1.147
  D-glucose + ADP = D-glucose 6-phosphate + AMP + H(+) [RHEA:11460] PMID:11098152, PMID:8530474
  D-glucosamine + ADP = D-glucosamine 6-phosphate + AMP + H(+) [RHEA:62084] PMID:11098152
  Cofactors: Mg(2+)
  Location: Cytoplasm
  Function: Catalyzes the ADP-dependent phosphorylation of D-glucose to D-glucose 6-phosphate and glucosamine to glucosamine 6-phosphate. Can also use CDP as the phosphoryl group donor and D-1,5-anhydroglucitol as the phosphoryl group acceptor.
  Evidence for the pathway: by sequence model
Member: ADP-specific phosphofructokinase, gene pfkC (PF1784), UniProt Q9V2Z7, EC 2.7.1.146
  beta-D-fructose 6-phosphate + ADP = beta-D-fructose 1,6-bisphosphate + AMP + H(+) [RHEA:20105]
  Cofactors: Mg(2+)
  Regulation: Inhibited by AMP and ATP.
  Location: Cytoplasm
  Function: Catalyzes the phosphorylation of fructose 6-phosphate to fructose 1,6-bisphosphate using ADP as the phosphate donor. As a phosphoryl group donor, ADP can be replaced by GDP, ATP, and GTP to a limited extent.

Sub-pathway: D-glyceraldehyde 3-phosphate and glycerone phosphate from D-glucose
Step 2 of 4: Glucose-6-phosphate isomerase, gene pgiA (PF0196), UniProt P83194, EC 5.3.1.9
  alpha-D-glucose 6-phosphate = beta-D-fructose 6-phosphate [RHEA:11816]
  Cofactors: Fe cation
  Regulation: Inhibited by mannose 6-phosphate, fructose 1-phosphate and fructose 1,6-bisphosphate.
  Location: Cytoplasm

Sub-pathway: D-glyceraldehyde 3-phosphate from glycerone phosphate
Step 1 of 1: Triosephosphate isomerase, gene tpiA (PF1920), UniProt P62002, EC 5.3.1.1
  D-glyceraldehyde 3-phosphate = dihydroxyacetone phosphate [RHEA:18585]
  Location: Cytoplasm
  Evidence for the pathway: by sequence model

Sub-pathway: pyruvate from D-glyceraldehyde 3-phosphate
Step 1 of 5: Glyceraldehyde-3-phosphate dehydrogenase, gene gap (PF1874), UniProt P61879, EC 1.2.1.59
  D-glyceraldehyde 3-phosphate + phosphate + NADP(+) = (2R)-3-phospho-glyceroyl phosphate + NADPH + H(+) [RHEA:10296]
  D-glyceraldehyde 3-phosphate + phosphate + NAD(+) = (2R)-3-phospho-glyceroyl phosphate + NADH + H(+) [RHEA:10300]
  Location: Encapsulin nanocompartment
  Function: Possible cargo protein of a type 4B encapsulin nanocompartment (Probable). Active in the presence of NAD and NADP, prefers NADP (By similarity).
Step 2 of 5: Phosphoglycerate kinase, gene pgk (PF1057), UniProt P61883, EC 2.7.2.3
  (2R)-3-phosphoglycerate + ATP = (2R)-3-phospho-glyceroyl phosphate + ADP [RHEA:14801]
  Location: Cytoplasm
Step 3 of 5: 2,3-bisphosphoglycerate-independent phosphoglycerate mutase, gene apgM (PF1959), UniProt P58814, EC 5.4.2.12
  (2R)-2-phosphoglycerate = (2R)-3-phosphoglycerate [RHEA:15901] PMID:12076796
  Cofactors: Mg(2+)
  Regulation: Inhibited to approximately 20% by EDTA.
  Evidence for the pathway: experimental (PMID:12076796)
Step 4 of 5: Enolase, gene eno (PF0215), UniProt Q8U477, EC 4.2.1.11
  (2R)-2-phosphoglycerate = phosphoenolpyruvate + H2O [RHEA:10164]
  Cofactors: Mg(2+)
  Location: Cytoplasm. Secreted. Cell surface
  Function: Catalyzes the reversible conversion of 2-phosphoglycerate (2-PG) into phosphoenolpyruvate (PEP). It is essential for the degradation of carbohydrates via glycolysis.
  Evidence for the pathway: by sequence model
